Glutamine catabolic process 3 (Mouse)
Organism: Mus musculus
Type: Gene Ontology causal activity model

Activities:
1. L-glutamine transmembrane transporter activity, enabled by Slc38a1 [PMID 11325958]
   L-glutamine zwitterion => L-glutamine zwitterion
   occurs in: plasma membrane [PMID 11325958]
   is causally upstream of step 2 (Gls glutaminase activity)
2. glutaminase activity, enabled by Gls [PMID 16641247, PMID 22228304, PMID 9170104]
   water + L-glutamine zwitterion => ammonium + L-glutamate(1-)
   occurs in: mitochondrial matrix [PMID 22228304]
   part of: L-glutamine catabolic process (primary input L-glutamine zwitterion) [PMID 16641247]
   small-molecule activator (+): hydrogenphosphate [PMID 22228304]
   provides input for step 3 (Aldh18a1 delta1-pyrroline-5-carboxylate synthetase (NADP+) activity)
3. delta1-pyrroline-5-carboxylate synthetase (NADP+) activity, enabled by Aldh18a1 [PMID 10037775]
   hydron + NADPH + L-glutamate(1-) + ATP(4-) => NADP(+) + hydrogenphosphate + ADP(3-) + L-glutamic 5-semialdehyde zwitterion
   occurs in: mitochondrial matrix [PMID 40355545]
   part of: L-glutamate catabolic process (part of L-glutamine catabolic process (primary input L-glutamine zwitterion)) [PMID 10037775]
   is constitutively upstream of step 4 (Pycr1 pyrroline-5-carboxylate reductase activity)
4. pyrroline-5-carboxylate reductase activity, enabled by Pycr1 [PMID 23743200]
   hydron + (S)-1-pyrroline-5-carboxylate + NADH(2-) => NAD(1-) + L-proline zwitterion
   occurs in: mitochondrial matrix [PMID 27796797]
   part of: L-glutamate catabolic process (part of L-glutamine catabolic process (primary input L-glutamine zwitterion)) [PMID 33734376]

Gene products: Aldh18a1, Gls, Pycr1, Slc38a1